LRIT3 (Homo sapiens): relations recorded in Comparative Toxicogenomics Database

LRIT3 is affected by 4,4'-sulfonyldiphenol [PMID 31601247]; aristolochic acid A [PMID 33212167]; benzo[a]pyrene [PMID 27901495].